Thiamine diphosphate biosynthesis in Streptococcus pneumoniae (strain ATCC BAA-255 / R6)

Class: Cofactor biosynthesis

Member: Probable tRNA sulfurtransferase, gene thiI (spr0784), UniProt Q8DQ92, EC 2.8.1.4
  [ThiI sulfur-carrier protein]-S-sulfanyl-L-cysteine + a uridine in tRNA + 2 reduced [2Fe-2S]-[ferredoxin] + ATP + H(+) = [ThiI sulfur-carrier protein]-L-cysteine + a 4-thiouridine in tRNA + 2 oxidized [2Fe-2S]-[ferredoxin] + AMP + diphosphate [RHEA:24176]
  [ThiS sulfur-carrier protein]-C-terminal Gly-Gly-AMP + S-sulfanyl-L-cysteinyl-[cysteine desulfurase] + AH2 = [ThiS sulfur-carrier protein]-C-terminal-Gly-aminoethanethioate + L-cysteinyl-[cysteine desulfurase] + A + AMP + 2 H(+) [RHEA:43340]
  Location: Cytoplasm
  Function: Catalyzes the ATP-dependent transfer of a sulfur to tRNA to produce 4-thiouridine in position 8 of tRNAs, which functions as a near-UV photosensor. Also catalyzes the transfer of sulfur to the sulfur carrier protein ThiS, forming ThiS-thiocarboxylate. This is a step in the synthesis of thiazole, in the thiamine biosynthesis pathway. The sulfur is donated as persulfide by IscS.
  Evidence for the pathway: by sequence model

Sub-pathway: 4-methyl-5-(2-phosphoethyl)-thiazole from 5-(2-hydroxyethyl)-4-methylthiazole
Step 1 of 1: Hydroxyethylthiazole kinase 1, gene thiM1 (spr0629), UniProt Q8DQK5, EC 2.7.1.50
  5-(2-hydroxyethyl)-4-methylthiazole + ATP = 4-methyl-5-(2-phosphooxyethyl)-thiazole + ADP + H(+) [RHEA:24212]
  Cofactors: Mg(2+)
  Evidence for the pathway: by sequence model
Step 1 of 1: Hydroxyethylthiazole kinase 2, gene thiM2 (spr0636), UniProt Q8DQJ9, EC 2.7.1.50
  5-(2-hydroxyethyl)-4-methylthiazole + ATP = 4-methyl-5-(2-phosphooxyethyl)-thiazole + ADP + H(+) [RHEA:24212]
  Cofactors: Mg(2+)
  Evidence for the pathway: by sequence model

Sub-pathway: thiamine phosphate from 4-amino-2-methyl-5-diphosphomethylpyrimidine and 4-methyl-5-(2-phosphoethyl)-thiazole
Step 1 of 1: Thiamine-phosphate synthase 1, gene thiE1 (spr0630), UniProt Q8DQK4, EC 2.5.1.3
  2-[(2R,5Z)-2-carboxy-4-methylthiazol-5(2H)-ylidene]ethyl phosphate + 4-amino-2-methyl-5-(diphosphooxymethyl)pyrimidine + 2 H(+) = thiamine phosphate + CO2 + diphosphate [RHEA:47844]
  2-(2-carboxy-4-methylthiazol-5-yl)ethyl phosphate + 4-amino-2-methyl-5-(diphosphooxymethyl)pyrimidine + 2 H(+) = thiamine phosphate + CO2 + diphosphate [RHEA:47848]
  4-methyl-5-(2-phosphooxyethyl)-thiazole + 4-amino-2-methyl-5-(diphosphooxymethyl)pyrimidine + H(+) = thiamine phosphate + diphosphate [RHEA:22328]
  Cofactors: Mg(2+)
  Function: Condenses 4-methyl-5-(beta-hydroxyethyl)thiazole monophosphate (THZ-P) and 2-methyl-4-amino-5-hydroxymethyl pyrimidine pyrophosphate (HMP-PP) to form thiamine monophosphate (TMP).
  Evidence for the pathway: by sequence model
Step 1 of 1: Thiamine-phosphate synthase 2, gene thiE2 (spr0637), UniProt P66921, EC 2.5.1.3
  2-[(2R,5Z)-2-carboxy-4-methylthiazol-5(2H)-ylidene]ethyl phosphate + 4-amino-2-methyl-5-(diphosphooxymethyl)pyrimidine + 2 H(+) = thiamine phosphate + CO2 + diphosphate [RHEA:47844]
  2-(2-carboxy-4-methylthiazol-5-yl)ethyl phosphate + 4-amino-2-methyl-5-(diphosphooxymethyl)pyrimidine + 2 H(+) = thiamine phosphate + CO2 + diphosphate [RHEA:47848]
  4-methyl-5-(2-phosphooxyethyl)-thiazole + 4-amino-2-methyl-5-(diphosphooxymethyl)pyrimidine + H(+) = thiamine phosphate + diphosphate [RHEA:22328]
  Cofactors: Mg(2+)
  Evidence for the pathway: by sequence model
